Enzyme: DYRK1B (dual specificity tyrosine phosphorylation regulated kinase 1B)
Organism: Homo sapiens
Source: iPTMnet

Substrates (phosphorylation sites) (8):
- NKX3-1 (NK3 homeobox 1): S185 (RLIMS-P); PMID 25777618
- CCND1 (cyclin D1): T288 (neXtProt); T286 (RLIMS-P); T288 (SIGNOR); PMID 15075324, 22711815, 24134204, 17046823
- DYRK1B (dual specificity tyrosine phosphorylation regulated kinase 1B): Y271 (HPRD); Y273 (HPRD); Y271 (neXtProt); Y273 (neXtProt); Y271 (SIGNOR); Y273 (SIGNOR); Y271 (UniProt); Y273 (UniProt); PMID 10910078, 15144186, 17016520, 18212344, 18669648, 19664995, 19901323
- CDKN1A (cyclin dependent kinase inhibitor 1A): S153 (neXtProt); PMID 15851482
- HDAC5 (histone deacetylase 5): S279 (neXtProt); PMID 15546868
- CDKN1B (cyclin dependent kinase inhibitor 1B): S10 (neXtProt); PMID 15010468, 22711815
- HNF1A (HNF1 homeobox A): S249 (neXtProt); S249 (SIGNOR); PMID 11980910
- SF3B1 (splicing factor 3b subunit 1): T434 (neXtProt); PMID 16512921
